Transcription factor: CEBPA (CCAAT enhancer binding protein alpha)
Species: Homo sapiens
Database: HTRIdb
Content: experimentally verified transcription factor binding to human genes, grouped by technique and paper

Chromatin Immunoprecipitation, PMID 12522000 (1):
- LTF (lactotransferrin)

Chromatin Immunoprecipitation, PMID 17188819 (1):
AFP

Chromatin Immunoprecipitation, PMID 17242690 (2):
- SMYD2 (SET and MYND domain containing 2)
- THOC1 (THO complex subunit 1)

Chromatin Immunoprecipitation, PMID 18583320 (1):
STAR

Chromatin Immunoprecipitation, PMID 19523687 (1):
TNFRSF1A

Electrophoretic Mobility Shift Assay, PMID 10706719 (1):
DEFA3

Electrophoretic Mobility Shift Assay, PMID 10956548 (1):
- PTGS2 (prostaglandin-endoperoxide synthase 2)

Electrophoretic Mobility Shift Assay, PMID 12074569 (1):
HP

Electrophoretic Mobility Shift Assay, PMID 12571239 (1):
- ALOX5AP (arachidonate 5-lipoxygenase activating protein)

Electrophoretic Mobility Shift Assay, PMID 12842822 (1):
GAPDH

Electrophoretic Mobility Shift Assay, PMID 14712233 (1):
SPP1

Electrophoretic Mobility Shift Assay, PMID 18305377 (1):
CES1

Electrophoretic Mobility Shift Assay, PMID 7659086 (1):
- IGF2 (insulin like growth factor 2)

Electrophoretic Mobility Shift Assay, PMID 8075306 (1):
F9

Electrophoretic Mobility Shift Assay, PMID 9706399 (1):
S100A9
